Organism: Bradyrhizobium japonicum USDA 110
Source: RegPrecise 3
Regulator type: Transcription factor
Regulation mode: repressor
Size: 3 genes in 2 operons
Method: comparative genomics reconstruction; positions are relative to the first gene's start codon

Regulated operons:
Operon nrdJ
  Site: CCACCATATTTAGTAT at -492 (score 5.4)
  nrdJ (bll4274): Ribonucleotide reductase of class II (coenzyme B12-dependent) (EC 1.17.4.1)
Operon nrdA-nrdB
  Sites: CTTCTATATGTGGTGT at -51 (score 4.5); TTCGCATATATGGTGG at -20 (score 3.3)
  nrdA (bll0007): Ribonucleotide reductase of class Ia (aerobic), alpha subunit (EC 1.17.4.1)
  nrdB (bll0006): Ribonucleotide reductase of class Ia (aerobic), beta subunit (EC 1.17.4.1)

Regulon: NrdR regulon
Biological process: Deoxyribonucleotide biosynthesis
Effector: Deoxyribonucleotides
Regulator family: NrdR
Regulator locus tag: bll5032
Regulog: NrdR - Rhizobiales
